Organism: Escherichia coli (strain B / BL21-DE3)

Sub-pathway: 3-deoxy-D-manno-octulosonate from D-ribulose 5-phosphate
Step 3 of 3: 3-deoxy-D-manno-octulosonate 8-phosphate phosphatase KdsC, gene kdsC (ECBD_0544), UniProt A0A140N5J7, EC 3.1.3.45
  3-deoxy-alpha-D-manno-2-octulosonate-8-phosphate + H2O = 3-deoxy-alpha-D-manno-oct-2-ulosonate + phosphate [RHEA:11500] PMID:12639950
  Cofactors: Mg(2+), Co(2+)
  Regulation: Inhibited by calcium, cadmium, mercury, and copper ions.
  Function: Catalyzes the hydrolysis of 3-deoxy-D-manno-octulosonate 8-phosphate (KDO 8-P) to 3-deoxy-D-manno-octulosonate (KDO) and inorganic phosphate.
  Evidence for the pathway: curator inference (PMID:12639950)

Pathway: 3-deoxy-D-manno-octulosonate biosynthesis (carbohydrate biosynthesis) in Escherichia coli (strain B / BL21-DE3).
